Pathway: L-histidine degradation into L-glutamate
Organism: Acinetobacter baumannii (strain AB307-0294)

Class: Amino-acid degradation

Sub-pathway: N-formimidoyl-L-glutamate from L-histidine
Step 2 of 3: Urocanate hydratase, gene hutU (ABBFA_000076), UniProt B7GUU5, EC 4.2.1.49
  4-imidazolone-5-propanoate = trans-urocanate + H2O [RHEA:13101]
  Cofactors: NAD(+)
  Location: Cytoplasm
  Function: Catalyzes the conversion of urocanate to 4-imidazolone-5-propionate.
  Evidence for the pathway: by sequence model
Step 3 of 3: Imidazolonepropionase, gene hutI (ABBFA_000079), UniProt B7GUU8, EC 3.5.2.7
  4-imidazolone-5-propanoate + H2O = N-formimidoyl-L-glutamate [RHEA:23660]
  Cofactors: Zn(2+), Fe(3+)
  Location: Cytoplasm
  Evidence for the pathway: by sequence model
